Organism: Homo sapiens
Type: enzyme
EC: 5.3.3.8
Location: Mitochondrion matrix
General function: Involved in catalytic activity
Specific function: Able to isomerize both 3-cis and 3-trans double bonds into the 2-trans form in a range of enoyl-CoA species.
Domains: ECH (PF00378)

## Reactions
(3Z)-dodec-3-enoyl-CoA = (2E)-Dodecenoyl-CoA (experimental data)
cis,cis-3,6-Dodecadienoyl-CoA = trans,cis-Lauro-2,6-dienoyl-CoA (experimental data; R04756)

## Pathways
fatty acid beta-oxidation; fatty acid metabolism

## Associated metabolites
3-trans,5-cis-Octadienoyl-CoA (PMID 1495956); (2E)-Dodecenoyl-CoA; cis,cis-3,6-Dodecadienoyl-CoA; 3Z-dodecenoyl-CoA; trans,cis-Lauro-2,6-dienoyl-CoA

## Gene Ontology
Biological process: fatty acid beta-oxidation
Cellular component: mitochondrial matrix; mitochondrial inner membrane
Function: catalytic activity
Molecular function: dodecenoyl-CoA delta-isomerase activity
Process: metabolic process

## References
PMID 14702039, PMID 15489334, PMID 19608861, PMID 7829074, PMID 8198519, PMID 7818490, PMID 15351645

Protein: Enoyl-CoA delta isomerase 1, mitochondrial (gene ECI1, UniProt P42126, HMDBP03314, locus 16p13.3); also called D3,D2-enoyl-CoA isomerase, Delta(3),Delta(2)-enoyl-CoA isomerase, Dodecenoyl-CoA isomerase, 3,2-trans-enoyl-CoA isomerase